Organism: Homo sapiens

Regulation collected from pathway and interaction resources:
- CEACAM8 (Cell adhesion molecule CEACAM8) acts on [this gene product] [Cellinker; PMID 32589946]
- FOXP3 (Forkhead box protein P3) regulates transcription of [this gene product] [HTRIdb; PMID 20554955]

Intercellular roles and location: adhesion, cell adhesion, cell surface, cell surface ligand, extracellular, intracellular, plasma membrane, plasma membrane transmembrane, receptor, transmembrane, transmembrane predicted

Target: BTN2A2
Identifier: Q8WVV5
Protein name: Butyrophilin subfamily 2 member A2